ATP2B2 (ATPase, Ca++ transporting, plasma membrane 2)
Signalling relations curated in SPIKE. Organism: Homo sapiens.

Interacts with: NHERF2 (Y2H) [PMID 17145710]; DLG2 (IP) [PMID 11274188]; DLG1 (Y2H) [PMID 11274188, 17145710]; CALCA (IP) [PMID 17689535]